Left side:
- dodecan-1-ol: CHEBI:28878; formula C12H26O, charge 0; SMILES CCCCCCCCCCCCO
- reduced [NADPH--hemoprotein reductase]: GENERIC:11964; reactive part FMNH2 (CHEBI:57618)
- O2 [dioxygen]: CHEBI:15379; formula O2, charge 0; SMILES O=O
Right side:
- 1,6-dodecanediol: CHEBI:195445; formula C12H26O2, charge 0; SMILES CCCCCCC(O)CCCCCO
- oxidized [NADPH--hemoprotein reductase]: GENERIC:11965; reactive part FMN (CHEBI:58210)
- H2O [water]: CHEBI:15377; formula H2O, charge 0; SMILES O
- H(+) [hydron]: CHEBI:15378; formula H, charge 1; SMILES [H+]
Reaction SMILES (left to right): CCCCCCCCCCCCO.CC1=C(C)C=C2C(=C1)NC1=C(NC(=O)NC1=O)N2C[C@H](O)[C@H](O)[C@H](O)COP(=O)([O-])[O-].O=O>>CCCCCCC(O)CCCCCO.CC1=C(C)C=C2C(=C1)/N=C1/C(=O)[N-]C(=O)N=C1N2C[C@H](O)[C@H](O)[C@H](O)COP(=O)([O-])[O-].[H]O[H].[H+]
Status: approved, chemically balanced.

Enzymes curated in Swiss-Prot (8 proteins, 8 organisms):
- Aspergillus kawachii (strain NBRC 4308) (White koji mold) (Aspergillus awamori var. kawachi): CYP505E5, Self-sufficient cytochrome P450 monooxygenase CYP505E5 (G7XMT1; physiological direction left-to-right; experimental; PMID:36607403)
- Aspergillus niger: CYP505E5, Self-sufficient cytochrome P450 monooxygenase CYP505E5 (A0A100IM63; physiological direction left-to-right; experimental; PMID:36607403)
- Aspergillus niger (strain ATCC MYA-4892 / CBS 513.88 / FGSC A1513): CYP505E1, Self-sufficient cytochrome P450 monooxygenase CYP505E1 (A2QLV1; physiological direction left-to-right; experimental; PMID:36607403)
- Aspergillus terreus (strain NIH 2624 / FGSC A1156): CYP505E3, Self-sufficient cytochrome P450 monooxygenase CYP505E3 (Q0D1W9; physiological direction left-to-right; experimental; PMID:36607403)
- Penicillium camemberti (strain FM 013): CYP505E4, Self-sufficient cytochrome P450 monooxygenase CYP505E4 (A0A0G4P2K0; physiological direction left-to-right; experimental; PMID:36607403)
- Penicillium expansum (Blue mold rot fungus): CYP505E4, Self-sufficient cytochrome P450 monooxygenase CYP505E4 (A0A0A2J1Z6; physiological direction left-to-right; experimental; PMID:36607403)
- Penicillium freii: CYP505E4, Self-sufficient cytochrome P450 monooxygenase CYP505E4 (A0A101MN42; physiological direction left-to-right; experimental; PMID:36607403)
- Phanerodontia chrysosporium (White-rot fungus) (Sporotrichum pruinosum): CYP505D6, Self-sufficient cytochrome P450 monooxygenase CYP505E3 (G5EJN7; physiological direction left-to-right; experimental; PMID:30171007)

Literature: PMID:36607403

These participants make up RHEA:76779: dodecan-1-ol + reduced [NADPH--hemoprotein reductase] + O2 = 1,6-dodecanediol + oxidized [NADPH--hemoprotein reductase] + H2O + H(+)
